NUP133 (nucleoporin 133kDa)
Signalling relations curated in SPIKE. Organism: Homo sapiens.

Member of: Nup107 complex  (complex)
Interacts with: NUP107 (Y2H) [PMID 17145710]; CENPF (Y2H) [PMID 17363900]; TAF1 (IP) [PMID 16713569]; NUP98 (Y2H) [PMID 17145710]; PSAP (IP) [PMID 16713569]; AHCTF1 (IP) [PMID 17235358]; NUP160 (Y2H) [PMID 17145710]